# SAP18
Type: protein
Organism: Homo sapiens
Identifier: O00422
Protein name: Histone deacetylase complex subunit SAP18

Curated causal relations that act on it:
SUFU (Suppressor of fused homolog) up-regulates SAP18 by binding.
  Evidence (PMID 11960000; Homo sapiens): Here we report that the mouse homolog of su(fu) [msu(fu)] specifically interacts with sap18, a component of the msin3 and histone deacetylase complex. In addition, we demonstrate that msu(fu) functionally cooperates with sap18 to repress transcription by recruiting the sap18-msin3 complex to promoters containing the gli-binding element.